MNXR183600: flavonoid 3',5'-methyltransferase

Reaction: 35-di-O-methylflavonoids + S-adenosyl-L-homocysteine = 5prime-hydroxy-3priime-methoxyflavonoids + S-adenosyl-L-methionine
Not balanced or not checked.
EC numbers: 2.1.1.267 (flavonoid 3',5'-methyltransferase)

The same reaction in each source database:
- ModelSEED rxn40658: S-Adenosyl-L-methionine + 5prime-hydroxy-3priime-methoxyflavonoids = S-Adenosyl-homocysteine + 35-di-O-methylflavonoids
